Organism: Homo sapiens
EC: 2.1.1.297
Specific function: N5-glutamine methyltransferase responsible for the methylation of the GGQ triplet of the mitochondrial translation release factor MTRF1L.

## Reactions
reaction R01159 (experimental data)
reaction R02671 (experimental data)
reaction R02912 (experimental data)
reaction R03943 (experimental data)
reaction R03955 (experimental data)
reaction R04939 (experimental data)
reaction R05657 (experimental data)
reaction R09177 (experimental data)
reaction R09180 (experimental data)

## Associated metabolites
L-Histidine; S-Adenosylmethionine; 3-Methylhistidine; S-Adenosylhomocysteine; 3-Hydroxyanthranilic acid; 3-Methoxyanthranilate; Serotonin; 5-Methyltetrahydrofolic acid; 5-Methoxytryptamine; Tetrahydrofolic acid; N-Methyltyramine; Hordenine; Xanthurenic acid; 8-Methoxykynurenate; Se-Adenosylselenomethionine; Se-Adenosylselenohomocysteine; 1-Hydroxyphenanthrene; 1-Methoxyphenanthrene; 1-Hydroxypyrene; 1-Methoxypyrene; 1-Hydroxy-6-methoxypyrene; 1,6-Dimethoxypyrene

## Pathways
Histidine metabolism (map00340); Tyrosine metabolism (map00350)

## Gene Ontology
Biological process: DNA methylation
Cellular component: mitochondrion
Molecular function: protein methyltransferase activity; N-methyltransferase activity; DNA binding

Protein: HemK methyltransferase family member 1 (gene HEMK1, UniProt Q9Y5R4, HMDBP11778); also called M.HsaHemKP